Curated chemical-gene interactions, Comparative Toxicogenomics Database
Organism: Daphnia magna

The compound results in increased expression of mRNA:
- CDASE, HR96, NPC1B, SMPDL3A (PMID 28542405)

The compound results in decreased expression of mRNA:
- VTG2 (PMID 21216345)

Effects on cell and tissue processes:
- the compound results in decreased multicellular organism reproduction (PMID 28542405)
- the compound affects phosphatidylcholine metabolic process, in Tissues (PMID 28542405)
- [the compound affects phosphatidylcholine metabolic process] which results in decreased abundance of Phosphatidylcholines, in Tissues (PMID 28542405)
- the compound affects phosphatidylethanolamine metabolic process, in Tissues (PMID 28542405)
- [the compound affects phosphatidylethanolamine metabolic process] which results in increased abundance of Phosphatidylethanolamines, in Tissues (PMID 28542405)

Compound: Atrazine (MeSH D001280)
